A KEGG ortholog group

[Reactions catalysed]
  2,5-Furandicarboxylate <=> 2-Furoate + CO2 (R10213)

[Pathways]
  Furfural degradation (map00365)
  Microbial metabolism in diverse environments (map01120)

This ortholog is 2,5-furandicarboxylate decarboxylase 1.
KEGG ortholog K16874
Symbol: hmfF

[References]
  Koopman F et al. Identification and characterization of the furfural and 5-(hydroxymethyl)furfural degradation pathways of Cupriavidus basilensis HMF14. Proc Natl Acad Sci U S A 107:4919-24 (2010) PMID:20194784
